CASP14: innate immunity interactions
Curated in InnateDB. Organism: Homo sapiens.

- CASP14 interacts with SPINK5 (association). enzymatic study, PMID 20533828
- Complex of 3 interactors (protein cleavage; CASP14 as enzyme, FLG as enzyme target). protease assay, PMID 17515931; cleavage assay, PMID 21654840; protease assay, PMID 19286660